FBXL8 (F-box and leucine-rich repeat protein 8)
Signalling relations curated in SPIKE. Organism: Homo sapiens.

- Interacts with: SKP1 [PMID 19159283]